cupric chloride
Cricetulus griseus, Comparative Toxicogenomics Database, MeSH C029892

Cupric chloride affects the localization of protein:
- ATP7A (PMID 20566629)

Interactions in context:
- Buthionine Sulfoximine inhibits the reaction [cupric chloride affects the localization of ATP7A protein] (PMID 20566629)
